BRSK1 (Homo sapiens): relations recorded in PhosphoSitePlus

BRSK1 controls phosphorylation of CDC25B [PMID 11333986, 15150265, 16861915, 19276368, 20363803, 21406692 and 14 more]; CDC25C [PMID 7982962, 9278511, 9278512, 9543386, 9836640, 10681541 and 70 more]; MAPT [PMID 7706316, 8858002, 8999860, 9108484, 9614189, 9735171 and 82 more]; PRKAA1 [PMID 12391032, 12944390, 14511394, 14532170, 14614828, 14985505 and 110 more]; TUBG1 [PMID 19648910, 22067460, 24942739]; WEE1 [PMID 15150265, 15964826, 21389100, 21659604, 26683224, 29042482 and 4 more].
BRSK1 has its phosphorylation controlled by CAMKK1 [PMID 14976552, 16630837, 19958286]; STK11 [PMID 14976552, 16630837, 17482548, 17482549, 18339622, 19958286 and 2 more].